A pathway in Homo sapiens.

Steps of the pathway (the order is not curated; it follows the arrows of the diagram):
1. THC => 11-hydroxy-THC (catalysed by CYP2C9; PMID 16778732, 16596792)
2. THC => 8-Hydroxy-delta-9-THC (catalysed by P450 3A (CYP3A4); PMID 16596792)
3. 11-hydroxy-THC => 11-oxo-THC (catalysed by ADH, MALCO; PMID 16778732)
4. 11-oxo-THC => 11-nor-9-carboxy-THC (catalysed by MALDO, P450 2C9 (CYP2C9); oxidation reaction; PMID 16778732, 15618706)
5. 11-oxo-THC => 8,11-dihydroxy-delta-9-THC
6. 11-oxo-THC -> Conjugation
7. 11-nor-9-carboxy-THC => THC-COOH-glucuronide (Acyl glucuronidation; PMID 16778732, 20830700)
8. 11-nor-9-carboxy-THC -> Conjugation
9. 8,11-dihydroxy-delta-9-THC -> Conjugation
10. 8-Hydroxy-delta-9-THC => 8,11-dihydroxy-delta-9-THC

Gene products (2): CYP3A4, CYP2C9

Small molecules: 8-Hydroxy-delta-9-THC, 8,11-dihydroxy-delta-9-THC, 11-oxo-THC, THC-COOH-glucuronide, 11-nor-9-carboxy-THC, 11-hydroxy-THC, THC

Pathway name: Metabolism of tetrahydrocannabinol (THC)
Organism: Homo sapiens. WikiPathways WP4174.
Classified as: xenobiotic metabolic pathway; drug pathway; phase I biotransformation pathway via cytochrome P450

Pathway visualizing part of THC metabolism. Delta9-tetrahydrocannabinol (THC, also named delta1-tetrahydrocannabinol), is the primary hallucinogenic constituent of Cannabis sativa (plant) a.k.a. marijuana. Different parts of the plant contain varying concentrations of THC, with leaves containing <1% to 10% THC by weight, and hashish, a resin prepared from the flowering tops, containing approximately 15% THC. 

This drug undergoes various transformation in the Phase I (mainly hepatic metabolism primarily by hydroxylation), after which several metabolites can be transformed via Phase II reactions (such as acyl glucuronidatization).
THC possesses activity at benzodiazepine, opioid, and cannabinoid receptors and also exerts effects on prostaglandin synthesis, DNA, RNA, and protein metabolism. Furthermore, THC work on the two types of cannabinoid
receptor that exist in the human body — CB1 and CB2 — and these receptors are the primary targets of endogenous cannabinoids (endocannabinoids). THC binds to both cannabinoid receptors. The CB1 receptor is mostly found
in the brain, while the CB2 receptor is found in immune tissues such as the spleen, thymus, and tonsils (but not in the brain). Specific antagonists exist for each of the CB1 and CB2 receptors.
Cannabinoid-coupled G protein–coupled receptors are involved in the control of many processes, including metabolic regulation, craving, pain, anxiety, bone growth, and immune function.

Diagram labels: Phase I metabolism; Phase II metabolism
Notes on components:
- THC-COOH-glucuronide: Acyl glucuronidatised form
- THC-COOH-glucuronide: Name: 11-nor-Δ9-tetrahydrocannabinol-9-carboxylic acid glucuronide
- ADH: alcohol dehydrogenase
- THC: delta9-tetrahydrocannabinol
Literature for components:
- THC-COOH-glucuronide: PMID 28892757, 11805011, 24519562, 25659366
References:
- Watanabe K et al. (2002) Major cytochrome P450 enzymes responsible for microsomal aldehyde oxygenation of 11-oxo-Delta8-tetrahydrocannabinol and 9-anthraldehyde in human liver. Drug Metab Pharmacokinet. PMID 15618706
- Regan SL et al. (2010) Acyl glucuronides: the good, the bad and the ugly. Biopharm Drug Dispos. PMID 20830700
- Kim JY et al. (2014) Estimation of measurement uncertainty for the quantification of 11-nor-delta 9-tetrahydrocannabinol-9-carboxylic acid and its glucuronide in urine using liquid chromatography-tandem mass spectrometry. J Anal Toxicol. PMID 24519562
- Skopp G et al. (2002) Stability of 11-nor-delta(9)-carboxy-tetrahydrocannabinol glucuronide in plasma and urine assessed by liquid chromatography-tandem mass spectrometry. Clin Chem. PMID 11805011
- Maurer HH et al. (2006) Toxicokinetics of drugs of abuse: current knowledge of the isoenzymes involved in the human metabolism of tetrahydrocannabinol, cocaine, heroin, morphine, and codeine. Ther Drug Monit. PMID 16778732
- Pichini S et al. (2015) Identification and quantification of 11-nor-delta-9-tetrahydrocannabinol-9-carboxylic acid glucuronide (THC-COOH-glu) in hair by ultra-performance liquid chromatography tandem mass spectrometry as a potential hair biomarker of cannabis use. Forensic Sci Int. PMID 25659366
- Hanisch S et al. (2017) 11-nor-9-carboxy-delta-9-tetrahydrocannabinol glucuronide exhibits acyl-migration isomers. J Pharm Biomed Anal. PMID 28892757
- Huestis MA (2005) Pharmacokinetics and metabolism of the plant cannabinoids, delta9-tetrahydrocannabinol, cannabidiol and cannabinol. Handb Exp Pharmacol. PMID 16596792
- Jenkins, AMANDA J. et al. (1998) Drug abuse handbook. CRC Press. ISBN 978-0-8493-2637-0